Protoheme biosynthesis in Burkholderia pseudomallei (strain K96243)

Class: Porphyrin-containing compound metabolism

Sub-pathway: protoheme from protoporphyrin-IX
Step 1 of 1: Ferrochelatase, gene hemH (BPSL2831), UniProt Q63R43, EC 4.98.1.1
  heme b + 2 H(+) = protoporphyrin IX + Fe(2+) [RHEA:22584]
  Location: Cytoplasm
  Evidence for the pathway: by sequence model
